MNXR169607: reaction in the MetaNetX namespace

Reaction: adenosine 3',5'-bisphosphate + H(+) + 2-hydroxy-17beta-estradiol 3-sulfate = 3'-phosphoadenylyl sulfate + 2-hydroxy-17beta-estradiol
Mass and charge balanced.

The same reaction in each source database:
- Rhea 51076: 2-hydroxy-17beta-estradiol + 3'-phosphoadenylyl sulfate = 2-hydroxy-17beta-estradiol 3-sulfate + adenosine 3',5'-bisphosphate + H(+)
